MNXR155555: Diacylglycerol acylhydrolase (18:0/20:4(5Z,8Z,11Z,14Z))

Reaction: 1,2-Diacyl-sn-glycerol(18:0/20:4(5Z,8Z,11Z,14Z)) + H2O = (5Z,8Z,11Z,14Z)-eicosatetraenoate + 1-monoacylglycerol (18:0)
Not balanced or not checked.
Compounds:
- 1,2-Diacyl-sn-glycerol(18:0/20:4(5Z,8Z,11Z,14Z)) (MNXM1091538; biggM:12dgr180204n6)
- H2O (WATER; mnx:WATER), H2O, charge 0, SMILES [H]O[H]
- (5Z,8Z,11Z,14Z)-eicosatetraenoate (MNXM1107770; chebi:32395), C20H31O2, charge -1, SMILES CCCCC/C=C\C/C=C\C/C=C\C/C=C\CCCC(=O)[O-]
- 1-monoacylglycerol (18:0) (MNXM147679; biggM:mag180)

The same reaction in each source database:
- BiGG DAGAH_STC_ARA_c (Diacylglycerol acylhydrolase (18:0/20:4(5Z,8Z,11Z,14Z))): H+ + Arachidonic acid + 1-monoacylglycerol (18:0) = H2O H2O + 1,2-Diacyl-sn-glycerol(18:0/20:4(5Z,8Z,11Z,14Z))
